Organism: Phaseolus vulgaris (Kidney bean) (French bean)

Sub-pathway: 2-dehydro-3-deoxy-D-gluconate from pectin
Step 1 of 5: Pectinesterase 3, gene MPE3, UniProt Q43111, EC 3.1.1.11
  [(1->4)-alpha-D-galacturonosyl methyl ester](n) + n H2O = [(1->4)-alpha-D-galacturonosyl](n) + n methanol + n H(+) [RHEA:22380]
  Location: Secreted, cell wall
  Function: May have roles in the deposition of pectin in developing tissues and in the wall loosening and cell separation that occurs in cell expansion, fruit ripening and abscission.

Pathway: pectin degradation (glycan metabolism) in Phaseolus vulgaris (Kidney bean) (French bean).
